Thiamine diphosphate biosynthesis in Methanosarcina mazei (strain ATCC BAA-159 / DSM 3647 / Goe1 / Go1 / JCM 11833 / OCM 88) (Methanosarcina frisia)

Class: Cofactor biosynthesis

Member: Thiamine thiazole synthase, gene thi4 (MM_0222), UniProt Q8Q0B5, EC 2.4.2.59
  hydrogen sulfide + glycine + NAD(+) = ADP-5-ethyl-4-methylthiazole-2-carboxylate + nicotinamide + 3 H2O + H(+) [RHEA:55704]
  Cofactors: Fe(2+)
  Evidence for the pathway: by sequence model
Member: Phosphomethylpyrimidine synthase 1, gene thiC1 (MM_0182), UniProt Q8Q0F4, EC 4.1.99.17
  5-amino-1-(5-phospho-beta-D-ribosyl)imidazole + S-adenosyl-L-methionine = 4-amino-2-methyl-5-(phosphooxymethyl)pyrimidine + CO + 5'-deoxyadenosine + formate + L-methionine + 3 H(+) [RHEA:24840]
  Cofactors: [4Fe-4S] cluster
  Function: Catalyzes the synthesis of the hydroxymethylpyrimidine phosphate (HMP-P) moiety of thiamine from aminoimidazole ribotide (AIR) in a radical S-adenosyl-L-methionine (SAM)-dependent reaction.
  Evidence for the pathway: by sequence model
Member: Phosphomethylpyrimidine synthase 2, gene thiC2 (MM_1025), UniProt Q8PY39, EC 4.1.99.17
  5-amino-1-(5-phospho-beta-D-ribosyl)imidazole + S-adenosyl-L-methionine = 4-amino-2-methyl-5-(phosphooxymethyl)pyrimidine + CO + 5'-deoxyadenosine + formate + L-methionine + 3 H(+) [RHEA:24840]
  Cofactors: [4Fe-4S] cluster
  Evidence for the pathway: by sequence model
Member: Probable tRNA sulfurtransferase, gene thiI (MM_2517), UniProt Q8PU39, EC 2.8.1.4
  [ThiI sulfur-carrier protein]-S-sulfanyl-L-cysteine + a uridine in tRNA + 2 reduced [2Fe-2S]-[ferredoxin] + ATP + H(+) = [ThiI sulfur-carrier protein]-L-cysteine + a 4-thiouridine in tRNA + 2 oxidized [2Fe-2S]-[ferredoxin] + AMP + diphosphate [RHEA:24176]
  [ThiS sulfur-carrier protein]-C-terminal Gly-Gly-AMP + S-sulfanyl-L-cysteinyl-[cysteine desulfurase] + AH2 = [ThiS sulfur-carrier protein]-C-terminal-Gly-aminoethanethioate + L-cysteinyl-[cysteine desulfurase] + A + AMP + 2 H(+) [RHEA:43340]
  Location: Cytoplasm
  Evidence for the pathway: by sequence model

Sub-pathway: 4-methyl-5-(2-phosphoethyl)-thiazole from 5-(2-hydroxyethyl)-4-methylthiazole
Step 1 of 1: Hydroxyethylthiazole kinase, gene thiM (MM_3234), UniProt Q8PS50, EC 2.7.1.50
  5-(2-hydroxyethyl)-4-methylthiazole + ATP = 4-methyl-5-(2-phosphooxyethyl)-thiazole + ADP + H(+) [RHEA:24212]
  Cofactors: Mg(2+)
  Evidence for the pathway: by sequence model

Sub-pathway: thiamine phosphate from 4-amino-2-methyl-5-diphosphomethylpyrimidine and 4-methyl-5-(2-phosphoethyl)-thiazole
Step 1 of 1: Thiamine-phosphate synthase, gene thiE (MM_3235), UniProt Q8PS49, EC 2.5.1.3
  2-[(2R,5Z)-2-carboxy-4-methylthiazol-5(2H)-ylidene]ethyl phosphate + 4-amino-2-methyl-5-(diphosphooxymethyl)pyrimidine + 2 H(+) = thiamine phosphate + CO2 + diphosphate [RHEA:47844]
  2-(2-carboxy-4-methylthiazol-5-yl)ethyl phosphate + 4-amino-2-methyl-5-(diphosphooxymethyl)pyrimidine + 2 H(+) = thiamine phosphate + CO2 + diphosphate [RHEA:47848]
  4-methyl-5-(2-phosphooxyethyl)-thiazole + 4-amino-2-methyl-5-(diphosphooxymethyl)pyrimidine + H(+) = thiamine phosphate + diphosphate [RHEA:22328]
  Cofactors: Mg(2+)
  Evidence for the pathway: by sequence model
